SEC23B: innate immunity interactions
Curated in InnateDB. Organism: Homo sapiens.

- Phosphorylation of SEC23B by SRPK1 (phosphorylation reaction; SRPK1 as enzyme, SEC23B as enzyme target). protein kinase assay, PMID 23602568